Pathway figure: Synthetic pathway for preparation of compounds 1 and 5
Paper: PMC6245308
